Pathway figure: Pathway for yeast cytoplasmic translation initiation
Paper: Mechanism and Regulation of Protein Synthesis in Saccharomyces cerevisiae. Thomas E. Dever, et al. Genetics. 2016 May;203(1):65-107. PMC4858804, F1
Possible Homo sapiens genes, matched automatically to the figure's text: ELF2, ELF5, EIF5

Caption: Pathway for yeast cytoplasmic translation initiation. Protein synthesis begins with the dissociation of ribosomal subunits and assembly of a 43S PIC. This is shown as consecutive steps in which eukaryotic initiation factors (eIFs) 1, 1A, and 3 bind to the 40S subunit first, followed by the eIF2–GTP (green circle)–Met-tRNAiMet ternary complex (TC) and eIF5. The 43S PIC binds an activated mRNA near the 5′ cap, forming a 48S complex. Activated mRNAs bear eIF4E at the 5′ cap, Pab1 bound to the poly(A) tail, bridged by eIF4G to form a loop along with eIF4A and eIF4B. During scanning, the 43S PIC in an open conformation, where Met-tRNAiMet is not fully base paired within the P site (Pout), moves in a 3′ direction along the 5′ UTR to the AUG codon. Either prior to or upon AUG recognition, GTP bound to TC is hydrolyzed to GDP+Pi (green and red hybrid circle), but Pi is not released until AUG recognition. Start codon selection is accompanied by release of eIF1, Pi loss from eIF2–GDP (red circle), release of eIF2 and eIF5, and reorganization of the 43S PIC to a closed state with Met-tRNAiMet in the Pin conformation and tightly bound to the complex. eIF5B–GTP promotes joining of the 60S subunit to the AUG-bound PIC. GTP hydrolysis and release of eIF5B–GDP and eIF1A forms the 80S complex with Met-tRNAiMet bound in the P site and a vacant A site ready for the elongation phase of protein synthesis. Recycling of eIF2 is accomplished by eIF2B displacing eIF5 from eIF2–GDP and then facilitating nucleotide exchange on eIF2. Met-tRNAiMet binds to eIF2–GTP reforming TC.
